N(7)-methylguanine-tRNA biosynthesis in Neisseria gonorrhoeae (strain NCCP11945)

Class: tRNA modification

Member: tRNA (guanine-N(7)-)-methyltransferase, gene trmB (NGK_1346), UniProt B4RMI6, EC 2.1.1.33
  guanosine(46) in tRNA + S-adenosyl-L-methionine = N(7)-methylguanosine(46) in tRNA + S-adenosyl-L-homocysteine [RHEA:42708]
  Function: Catalyzes the formation of N(7)-methylguanine at position 46 (m7G46) in tRNA.
  Evidence for the pathway: by sequence model
